Capsaicin mediates saliva secretion via transient receptor potential vanilloid subtype 1 (TRPV1)
The Effect of Capsaicin on Salivary Gland Dysfunction. Yong-Hwan Shin, et al. Molecules. 2016 Jul;21(7):835. PMC6274068, F1

Capsaicin mediates saliva secretion via transient receptor potential vanilloid subtype 1 (TRPV1). (a) Calcium-activated chloride channel (CACC)-induced saliva secretion. Activation of Muscarinic acetylcholine receptors (mAChRs) via acetylcholine (Ach) mediates G-protein coupled signaling downstream, including the phospholipase Cg (PLCg) pathway. The generated inositol 1,4,5-triphosphate (IP3) by PLCg induces Ca2+ mobilization from ER storage. Capsaicin increased [Ca2+]i level by increasing the cation conductance of TRPV1. The increased [Ca2+]i promotes the saliva secretory process by activating CACC, leading the efflux of chloride ions toward ductal space, and the subsequent generation of an electrochemical gradient beyond the apical border of acinar cells. (b) The role of TRPV1 in trans- and paraceulluar routes. TRPV1 activation enhances paracellular permeability by regulating the spatial distribution of F-actin linked to tight junction (TJ). The expression level of TJ proteins—including zonula occludin (ZO)-1 and Claudin (Cldn)-3—is also increased by TRPV1 activation. In the transcellular route, capsaicin treatment enhances the aquaporin 5 (AQP5) trafficking to the plasma membrane and its mRNA expression level. However, the accurate mechanism underlying AQP5 trafficking is still unclear. Broken lines are used for tentative interactions. For details, see text. PIP2: Phosphatidylinositol 4,5-bisphosphate; DAG: diacylglycerol; MLCK: myosin light chain kinase; ROCK: RhoA-Rho-associated protein kinase.

Candidate Homo sapiens genes, from OCR of the figure and alias matching: TRPV1, CLDN3, AQP5
Candidate Mus musculus genes, from OCR of the figure and alias matching: Trpv1, Cldn3, Aqp5
